SCARNA17 (Homo sapiens): relations recorded in Comparative Toxicogenomics Database
Gene-to-gene relations here were derived automatically, often by joining two papers through a shared chemical. They need not mean that one gene acts on the other.

SCARNA17 has its expression controlled by INS [PMID 28628672]; NOG [PMID 27188386].
SCARNA17 is affected by 3-isobutyl-1-methyl-7H-xanthine [PMID 28628672]; Lactic Acid [PMID 30851411]; N,N-diethyl-m-toluamide [PMID 28991164]; Resveratrol [PMID 23557933]; aflatoxin B1 [PMID 20106945, 27153756]; benzo[a]pyrene [PMID 20106945, 26238291]; bisphenol F [PMID 28628672]; bortezomib [PMID 20977926]; cisplatin [PMID 27392435]; cyclosporin A [PMID 20106945]; dexamethasone [PMID 28628672]; dorsomorphin [PMID 27188386]; fipronil [PMID 28991164]; indometacin [PMID 28628672]; p-chloromercuribenzoic acid [PMID 27188386]; sunitinib [PMID 31533062]; valproic acid [PMID 29154799].